Nitroglycerin
Canis lupus familiaris, Comparative Toxicogenomics Database, MeSH D005996

Nitroglycerin results in decreased activity of protein:
- REN (PMID 8640982)

Effects on cell and tissue processes:
- Methoxamine inhibits the reaction [Nitroglycerin results in decreased regulation of blood pressure], in Blood Vessels (PMID 1836097)
- [Nitroglycerin co-treated with [methylatropine co-treated with Propranolol]] results in decreased regulation of blood pressure, in Arteries (PMID 3929624)
- Nitroglycerin inhibits the reaction [15-Hydroxy-11 alpha,9 alpha-(epoxymethano)prosta-5,13-dienoic Acid results in increased regulation of blood pressure], in Lung, Blood Vessels (PMID 11334556)
- Nitroglycerin inhibits the reaction [Oxygen deficiency results in increased regulation of blood pressure], in Pulmonary Artery (PMID 9523370)
- Nitroglycerin results in decreased regulation of blood pressure, in Arteries (PMID 3929624, 6421204)
- Nitroglycerin results in decreased regulation of blood pressure, in Blood Vessels (PMID 1836097, 2108868, 6797441)
- Nitroglycerin results in decreased regulation of blood pressure, in Aorta (PMID 2945993)
- Nitroglycerin results in increased regulation of heart rate, in Heart (PMID 2108868, 2945993, 3929624)
- Nitroglycerin inhibits the reaction [Oxygen deficiency results in increased vasoconstriction], in Lung, Blood Vessels (PMID 9523370)
- Nitroglycerin results in increased vasoconstriction, in Blood Vessels (PMID 6797441)
- Nitroglycerin affects vasodilation, in Heart (PMID 2416290)
- Nitroglycerin results in increased vasodilation, in Heart, Blood Vessels (PMID 8640982)
- Nitroglycerin results in increased vasodilation, in Coronary Vessels (PMID 2945993)
- Nitroglycerin results in increased vasodilation, in Blood Vessels (PMID 6421204)
- Nitroglycerin results in increased vasodilation, in Mesenteric Arteries (PMID 1539857)
- Nitroglycerin results in increased vasodilation, in Veins (PMID 2108868)
